Pathway: acetyl-CoA biosynthesis
Organism: Streptococcus pyogenes serotype M3 (strain ATCC BAA-595 / MGAS315)

Class: Metabolic intermediate biosynthesis

Sub-pathway: acetyl-CoA from acetate
Step 1 of 2: Acetate kinase, gene ackA (SpyM3_0086), UniProt P0CZ46, EC 2.7.2.1
  acetate + ATP = acetyl phosphate + ADP [RHEA:11352]
  Cofactors: Mg(2+), Mn(2+)
  Location: Cytoplasm
  Evidence for the pathway: by sequence model
